A biochemical reaction

## Equation
L-Galactose + NAD+ <=> L-Galactono-1,5-lactone + NADH + H+

This reaction is L-galactose:NAD+ 1-oxidoreductase.
KEGG reaction R13712
